Organism: Homo sapiens
Source: OmniPath curated transcription factor targets

Targets, with the resources that list them (2):
- CCL3 (C-C motif chemokine ligand 3): CollecTRI, ExTRI, GEREDB, SIGNOR; PMID 12771199
- HOXA9 (homeobox A9): CollecTRI, ExTRI, TRRUST; PMID 22713874, 23994619

Transcription factor: KAT6A (lysine acetyltransferase 6A)
